PI16
Organism: Homo sapiens
Protein name: Peptidase inhibitor 16

Receptors in cell-cell communication lists:
1. TNFRSF21 (Tumor necrosis factor receptor superfamily member 21): listed by CellPhoneDB v5, Cellinker (via LIANA), ICELLNET v2, LIANA consensus, NicheNet v2, OmniPath ligrecextra; ligand-receptor; Cytokine: TNF; PMID 35922511, 32589946
2. MFAP3L (Microfibrillar-associated protein 3-like): listed by Cellinker (via LIANA), LIANA consensus, NicheNet v2